thallium sulfate
Rattus norvegicus, Comparative Toxicogenomics Database, MeSH C013707

Thallium sulfate affects the expression of mRNA:
- Hmox1 (PMID 22954530)

Interactions in context:
- [thallium sulfate results in increased abundance of Thallium] which results in increased expression of ALB protein (PMID 39361050)
- [thallium sulfate results in increased abundance of Thallium] which results in increased expression of AQP1 mRNA (PMID 39361050)
- [thallium sulfate results in increased abundance of Thallium] which results in decreased expression of AQP2 mRNA (PMID 39361050)
- [thallium sulfate results in increased abundance of Thallium] which results in decreased expression of AQP3 mRNA (PMID 39361050)
- [thallium sulfate results in increased abundance of Thallium] which results in decreased expression of AQP6 mRNA (PMID 39361050)
- [thallium sulfate results in increased abundance of Thallium] which results in decreased expression of AQP7 mRNA (PMID 39361050)
- [thallium sulfate results in increased abundance of Thallium] which results in decreased expression of ATP1A1 mRNA (PMID 39361050)
- [thallium sulfate results in increased abundance of Thallium] which results in increased expression of ATP1A1 mRNA (PMID 39361050)
- [thallium sulfate results in increased abundance of Thallium] which results in increased expression of ATP2C2 mRNA (PMID 39361050)
- [thallium sulfate results in increased abundance of Thallium] which results in decreased expression of CACNG5 mRNA (PMID 39361050)
- [thallium sulfate results in increased abundance of Thallium] which results in decreased expression of CALB1 mRNA (PMID 39361050)
- [thallium sulfate results in increased abundance of Thallium] which results in decreased expression of CASR mRNA (PMID 39361050)
- [thallium sulfate results in increased abundance of Thallium] which results in increased expression of CLU mRNA (PMID 39361050)
- [thallium sulfate results in increased abundance of Thallium] which results in increased expression of CYP24A1 mRNA (PMID 39361050)
- [thallium sulfate results in increased abundance of Thallium] which results in increased expression of GDF15 mRNA (PMID 39361050)
- [thallium sulfate results in increased abundance of Thallium] which results in increased expression of HAVCR1 mRNA (PMID 39361050)
- [thallium sulfate results in increased abundance of Thallium] which results in increased expression of HMGCS2 mRNA (PMID 39361050)
- [thallium sulfate results in increased abundance of Thallium] which results in decreased expression of KCNJ1 mRNA (PMID 39361050)
- [thallium sulfate results in increased abundance of Thallium] which results in decreased expression of KCNJ10 mRNA (PMID 39361050)
- [thallium sulfate results in increased abundance of Thallium] which results in decreased expression of KCNMA1 mRNA (PMID 39361050)
- [thallium sulfate results in increased abundance of Thallium] which results in decreased expression of KCNQ1 mRNA (PMID 39361050)
- [thallium sulfate results in increased abundance of Thallium] which results in increased expression of LCN2 mRNA (PMID 39361050)
- [thallium sulfate results in increased abundance of Thallium] which results in increased expression of MT1F mRNA (PMID 39361050)
- [thallium sulfate results in increased abundance of Thallium] which results in decreased expression of RGN mRNA (PMID 39361050)
- [thallium sulfate results in increased abundance of Thallium] which results in decreased expression of SCNN1A mRNA (PMID 39361050)
- [thallium sulfate results in increased abundance of Thallium] which results in decreased expression of SLC12A1 mRNA (PMID 39361050)
- [thallium sulfate results in increased abundance of Thallium] which results in decreased expression of SLC12A3 mRNA (PMID 39361050)
- [thallium sulfate results in increased abundance of Thallium] which results in decreased expression of SLC16A7 mRNA (PMID 39361050)
- [thallium sulfate results in increased abundance of Thallium] which results in decreased expression of SLC20A2 mRNA (PMID 39361050)
- [thallium sulfate results in increased abundance of Thallium] which results in increased expression of SLC22A12 mRNA (PMID 39361050)
- [thallium sulfate results in increased abundance of Thallium] which results in decreased expression of SLC26A7 mRNA (PMID 39361050)
- [thallium sulfate results in increased abundance of Thallium] which results in decreased expression of SLC4A1 mRNA (PMID 39361050)
- [thallium sulfate results in increased abundance of Thallium] which results in decreased expression of SLC5A1 mRNA (PMID 39361050)
- [thallium sulfate results in increased abundance of Thallium] which results in increased expression of SLC5A2 mRNA (PMID 39361050)
- [thallium sulfate results in increased abundance of Thallium] which results in decreased expression of SLC7A12 mRNA (PMID 39361050)
- [thallium sulfate results in increased abundance of Thallium] which results in decreased expression of SLC7A13 mRNA (PMID 39361050)
- [thallium sulfate results in increased abundance of Thallium] which results in decreased expression of SLC8A1 mRNA (PMID 39361050)
- [thallium sulfate results in increased abundance of Thallium] which results in decreased expression of SLC9A3 mRNA (PMID 39361050)
- [thallium sulfate results in increased abundance of Thallium] which results in decreased expression of SLCO1A1 mRNA (PMID 39361050)
- [thallium sulfate results in increased abundance of Thallium] which results in decreased expression of SLCO1A6 mRNA (PMID 39361050)
- [thallium sulfate results in increased abundance of Thallium] which results in increased expression of SPP1 mRNA (PMID 39361050)
- [thallium sulfate results in increased abundance of Thallium] which results in increased expression of TMEM252 mRNA (PMID 39361050)
- [thallium sulfate results in increased abundance of Thallium] which results in increased expression of TRPV5 mRNA (PMID 39361050)
- [thallium sulfate results in increased abundance of Thallium] which results in decreased expression of UMOD mRNA (PMID 39361050)
- [thallium sulfate results in increased abundance of Thallium] which results in increased expression of VNN1 mRNA (PMID 39361050)

Effects on cell and tissue processes:
- [thallium sulfate results in increased abundance of Thallium] which affects calcium ion homeostasis, in Loop of Henle (PMID 39361050)
- [[thallium sulfate results in increased abundance of Thallium] which affects calcium ion homeostasis] which results in increased abundance of Calcium, in Loop of Henle (PMID 39361050)
- [thallium sulfate results in increased abundance of Thallium] which affects creatinine metabolic process, in Blood (PMID 39361050)
- [thallium sulfate results in increased abundance of Thallium] which affects creatinine metabolic process, in Urine (PMID 39361050)
- [[thallium sulfate results in increased abundance of Thallium] which affects creatinine metabolic process] which results in decreased abundance of Creatinine, in Urine (PMID 39361050)
- [[thallium sulfate results in increased abundance of Thallium] which affects creatinine metabolic process] which results in increased abundance of Creatinine, in Blood (PMID 39361050)
- Furosemide inhibits the reaction [[thallium sulfate results in increased abundance of Thallium] which affects mitochondrion organization], in Loop of Henle, Mitochondria (PMID 39361050)
- [thallium sulfate results in increased abundance of Thallium] which affects mitochondrion organization, in Loop of Henle, Mitochondria (PMID 39361050)
- Furosemide inhibits the reaction [[thallium sulfate results in increased abundance of Thallium] which affects necrotic cell death], in Loop of Henle (PMID 39361050)
- [thallium sulfate results in increased abundance of Thallium] which affects necrotic cell death, in Loop of Henle (PMID 39361050)
- Furosemide inhibits the reaction [[[thallium sulfate results in increased abundance of Thallium] which results in increased reactive oxygen species metabolic process] which results in increased abundance of Reactive Oxygen Species], in Loop of Henle, Mitochondria (PMID 39361050)
- [thallium sulfate results in increased abundance of Thallium] which results in increased reactive oxygen species metabolic process, in Loop of Henle, Mitochondria (PMID 39361050)
- [[thallium sulfate results in increased abundance of Thallium] which results in increased reactive oxygen species metabolic process] which results in increased abundance of Reactive Oxygen Species, in Loop of Henle, Mitochondria (PMID 39361050)
